Copper signaling
Metal Ion Signaling in Biomedicine. Raphaël Rodriguez, et al. Chem Rev. 2025 Jan 22;125(2). PMC11758815, F9

Copper signaling. Copper is taken up into the cell via Ctr1 and DMT1. Copper(II) is also internalized by means of CD44/hyaluronan-mediated endocytosis. Copper(II) is reduced into copper(I) by the metal reductases STEAP. Intracellular copper is transported to mitochondria and the Golgi apparatus. Copper can bind to chaperone proteins, such as CCS and ATOX1. CCS is responsible for the delivery of copper to SOD1, and ATOX1 to the delivery of copper to transporters ATP7A and ATP7B. Known copper storage proteins include MT1, MT2, and MT3. The cuprophore elesclomol enables the trafficking of copper to the mitochondria. Binding of copper to lipoylated components, such as DLAT and DLST, triggers cuproptosis. Mitochondrial copper allows the reduction of hydrogen peroxide by NADH to produce NAD+, which is required for the activity of several mitochondrial enzymes and the production of metabolites such as α-KG and acetyl-CoA, controlling epigenetic and transcriptional programs of inflammation and cancer metastasis. Copper can modulate signal transduction pathways by binding to growth factors, kinases, or phosphatases. Copper is exported outside of the cell by ATP7A and ATP7B. In the presence of high copper level, PLEKHA proteins bind to PDZD11, and then PLEKHA–PDZD11 complexes target ATP7A to the cell membrane. In the presence of a high copper level, ATP7B shuttles from the Golgi apparatus to lysosomes and imports copper. Ceruloplasmin is a copper-carrying protein in the blood. See Abbreviations. Figure generated with BioRender.com

Candidate Homo sapiens genes, from OCR of the figure and alias matching: ATP7B, ATP7A, PDZD11, SLC46A3, CD44, SLC25A3, EGFR, PARK7, CCS, ATOX1, MT3, SOD2, MTOR, DLAT, DLST, SOD1
